Saccharomyces cerevisiae S288C: enzymatic reactions outside pathways, EC 2.4

Source: YeastPathways

Reactions:
- a (1→4)-α-D-glucan => a (1,6)-α-D-glucosyl-(1,4)-α-glucan (EC 2.4.1.18; RXN-14371)
   enzyme: 1,4-alpha-glucan branching enzyme, encoded by GLC3 (YEL011W)
- 5'-deoxyadenosine + phosphate => 5-deoxy-α-ribose 1-phosphate + adenine (EC 2.4.2.28; RXN-14304)
   enzyme: S-methyl-5-thioadenosine phosphorylase, encoded by MEU1 (YLR017W)
- 5-amino-4-imidazolecarboxyamide + 5-phospho-α-D-ribose 1-diphosphate => 5-amino-1-(5-phospho-D-ribosyl)imidazole-4-carboxamide + diphosphate (EC 2.4.2.7; RXN-14270)
   enzyme: adenine phosphoribosyltransferase, encoded by APT2 (YDR441C)
- a dolichyl β-D-mannosyl phosphate + a [protein]-(L-serine/L-threonine) => a dolichyl phosphate + a 3-O-(α-D-mannosyl)-(Ser/Thr)-[protein] + H+ (EC 2.4.1.109; 2.4.1.109-RXN)
   enzyme: dolichyl phosphate-D-mannose:protein O-D-mannosyltransferase, gene not recorded
   enzyme: dolichyl-phosphate-mannose-protein mannosyltransferase, gene not recorded (protein CPX-3037)
   enzyme: dolichyl-phosphate-mannose—protein mannosyltransferase, encoded by PMT2 (YAL023C) + PMT1 (YDL095W); evidence: experimental, PMID 2001697
- UDP-α-D-glucose + a sterol => a sterol 3-β-D-glucoside + UDP + H+ (EC 2.4.1.173; STEROL-GLUCOSYLTRANSFERASE-RXN)
   enzyme: Udp-glycosyltransferase, encoded by ATG26 (YLR189C)
- glycine + a [protein]-L-cysteine + NAD+ => ADP-5-ethyl-4-methylthiazole-2-carboxylate + nicotinamide + a [protein]-2-aminoprop-2-enoate + 3 H2O + 2 H+ (EC 2.4.2.60; RXNQT-4300)
   enzyme: adenylated thiazole synthase, encoded by THI4 (YGR144W); evidence: experimental, PMID 22031445, 16964967, 9367751
- GDP-α-D-mannose + a 3-O-(α-D-mannosyl)-(Ser/Thr)-[protein] => an α-D-Man-(1→2)-α-D-Man-3-O-(Ser/Thr)-[protein] + GDP + H+ (EC 2.4.1; RXN3O-9783)
   enzyme: α-D-mannosyl-[protein] α-1,2 mannosyltransferase, encoded by KRE2 (YDR483W); evidence: experimental, PMID 9182588, 1550992
   enzyme: α-D-mannosyl-[protein] α-1,2 mannosyltransferase, encoded by KTR3 (YBR205W), KTR1 (YOR099W); evidence: experimental, PMID 9182588
- a (1→4)-α-D-glucan => a glycogen (EC 2.4.1.18; GLYCOGEN-BRANCH-RXN)
   enzyme: 1,4-glucan-6-(1,4-glucano)-transferase, encoded by GLC3 (YEL011W)
- guanosine + phosphate <=> guanine + α-D-ribose-1-phosphate (EC 2.4.2.15, 2.4.2.1; RXN0-5199)
   enzyme: guanosine phosphorylase, encoded by PNP1 (YLR209C); Km guanosine 8.4 µM; evidence: experimental, PMID 11466296
- ADP-α-D-glucose + D-glucopyranose 6-phosphate => α,α-trehalose 6-phosphate + ADP + H+ (EC 2.4.1.347; RXN-761)
   enzyme: ADP-glucose trehalose-6-phosphate synthase, gene not recorded; Km ADP-α-D-glucose 500 µM; evidence: experimental, PMID 2532070
- α-D-Glc-(1→3)-α-D-Glc-(1→3)-α-D-Man-(1→2)-α-D-Man-(1→2)-α-D-Man-(1→3)-[α-D-Man-(1→2)-α-D-Man-(1→3)-[α-D-Man-(1→2)-α-D-Man-(1→6)]-α-D-Man-(1→6)]-β-D-Man-(1→4)-β-D-GlcNAc-(1→4)-α-D-GlcNAc-diphosphodolichol + a dolichyl β-D-glucosyl phosphate => α-D-Glc-(1→2)-α-D-Glc-(1→3)-α-D-Glc-(1→3)-α-D-Man-(1→2)-α-D-Man-(1→2)-α-D-Man-(1→3)-[α-D-Man-(1→2)-α-D-Man-(1→3)-[α-D-Man-(1→2)-α-D-Man-(1→6)]-α-D-Man-(1→6)]-β-D-Man-(1→4)-β-D-GlcNAc-(1→4)-α-D-GlcNAc-diphosphodolichol + a dolichyl phosphate + H+ (EC 2.4.1.256; RXN-5472)
   enzyme: dolichyl-P-Glc:Glc2Man9GlcNAc2-PP-dolichol α-1,2-glucosyltransferase, encoded by ALG10 (YGR227W); evidence: experimental, PMID 9597543. Note: ALG10 mutants accumulate (glucosyl)2-(mannosyl)9-(N-acetylglucosaminyl)2-diphosphodolichol. Assay of enzyme activity in microsomal membrane preparations showed dependence on the concentration of this substrate, and specificity for this substrate. The activity was also dependent on dolichyl β-D-glucosyl phosphate [PMID 9597543].
- α-D-Glc-(1→3)-α-D-Man-(1→2)-α-D-Man-(1→2)-α-D-Man-(1→3)-[α-D-Man-(1→2)-α-D-Man-(1→3)-[α-D-Man-(1→2)-α-D-Man-(1→6)]-α-D-Man-(1→6)]-β-D-Man-(1→4)-β-D-GlcNAc-(1→4)-α-D-GlcNAc-diphosphodolichol + a dolichyl β-D-glucosyl phosphate => α-D-Glc-(1→3)-α-D-Glc-(1→3)-α-D-Man-(1→2)-α-D-Man-(1→2)-α-D-Man-(1→3)-[α-D-Man-(1→2)-α-D-Man-(1→3)-[α-D-Man-(1→2)-α-D-Man-(1→6)]-α-D-Man-(1→6)]-β-D-Man-(1→4)-β-D-GlcNAc-(1→4)-α-D-GlcNAc-diphosphodolichol + a dolichyl phosphate + H+ (EC 2.4.1.265; RXN-5471)
   enzyme: (glucosyl)-(mannosyl)9-(N-acetylglucosaminyl)2-diphosphodolichol glucosyltransferase, encoded by ALG8 (YOR067C); evidence: experimental, PMID 3536907. Note: ALG8 mutants accumulate (glucosyl)-(mannosyl)9-(N-acetylglucosaminyl)2-diphosphodolichol [PMID 3536907].
- α-D-Man-(1→2)-α-D-Man-(1→2)-α-D-Man-(1→3)-[α-D-Man-(1→2)-α-D-Man-(1→3)-[α-D-Man-(1→2)-α-D-Man-(1→6)]-α-D-Man-(1→6)]-β-D-Man-(1→4)-β-D-GlcNAc-(1→4)-α-D-GlcNAc-diphosphodolichol + a dolichyl β-D-glucosyl phosphate => α-D-Glc-(1→3)-α-D-Man-(1→2)-α-D-Man-(1→2)-α-D-Man-(1→3)-[α-D-Man-(1→2)-α-D-Man-(1→3)-[α-D-Man-(1→2)-α-D-Man-(1→6)]-α-D-Man-(1→6)]-β-D-Man-(1→4)-β-D-GlcNAc-(1→4)-α-D-GlcNAc-diphosphodolichol + a dolichyl phosphate + H+ (EC 2.4.1.267; RXN-5470)
   enzyme: (mannosyl)9-(N-acetylglucosaminyl)2-diphosphodolichol glucosyltransferase, encoded by ALG6 (YOR002W); evidence: experimental, PMID 8877369, 6369318. Note: ALG6 mutants accumulate (mannosyl)9-(N-acetylglucosaminyl)2-diphosphodolichol [PMID 8877369, 6369318].
- α-D-Man-a-(1→2)-α-D-Man-(1→2)-α-D-Man-(1→3)-[α-D-Man-(1→2)-α-D-Man-(1→3)-[α-D-Man-(1→6)]-α-D-Man-(1→6)]-β-D-Man-(1→4)-β-D-GlcNAc-(1→4)-α-D-GlcNAc-diphosphodolichol + a dolichyl β-D-mannosyl phosphate => α-D-Man-(1→2)-α-D-Man-(1→2)-α-D-Man-(1→3)-[α-D-Man-(1→2)-α-D-Man-(1→3)-[α-D-Man-(1→2)-α-D-Man-(1→6)]-α-D-Man-(1→6)]-β-D-Man-(1→4)-β-D-GlcNAc-(1→4)-α-D-GlcNAc-diphosphodolichol + a dolichyl phosphate + H+ (EC 2.4.1.261; RXN-5469)
   enzyme: (mannosyl)8-(N-acetylglucosaminyl)2-diphosphodolichol:dolichyl β-D-mannosyl phosphate mannosyl transferase, encoded by ALG9 (YNL219C); evidence: experimental, PMID 15987956. Note: The Alg9 gene product is involved in the addition of the seventh and ninth mannose to the lipid-linked oligosaccharide chain [PMID 15987956].
- α-D-Man-(1→2)-α-D-Man-(1→2)-α-D-Man-(1→3)-[α-D-Man-(1→2)-α-D-Man-(1→3)-α-D-Man-(1→6)]-β-D-Man-(1→4)-β-D-GlcNAc-(1→4)-α-D-GlcNAc-diphosphodolichol + a dolichyl β-D-mannosyl phosphate => α-D-Man-a-(1→2)-α-D-Man-(1→2)-α-D-Man-(1→3)-[α-D-Man-(1→2)-α-D-Man-(1→3)-[α-D-Man-(1→6)]-α-D-Man-(1→6)]-β-D-Man-(1→4)-β-D-GlcNAc-(1→4)-α-D-GlcNAc-diphosphodolichol + a dolichyl phosphate + H+ (EC 2.4.1.260; RXN-5468)
   enzyme: dolichyl-P-Man:Man7GlcNAc2-PP-dolichol α-1,6-mannosyltransferase, encoded by ALG12 (YNR030W); evidence: experimental, PMID 10336995. Note: ALG12 mutants accumulate lipid-linked (mannosyl)7-(N-acetylglucosaminyl)2-diphosphodolichol which contains the α-1,3-α-1,2 di-mannose branch. It therefore likely encodes the α-1,6 mannosyltransferase [PMID 10336995].
- α-D-Man-(1→2)-α-D-Man-(1→2)-α-D-Man-(1→3)-[α-D-Man-(1→3)-α-D-Man-(1→6)]-β-D-Man-(1→4)-β-D-GlcNAc-(1→4)-α-D-GlcNAc-diphosphodolichol + a dolichyl β-D-mannosyl phosphate => α-D-Man-(1→2)-α-D-Man-(1→2)-α-D-Man-(1→3)-[α-D-Man-(1→2)-α-D-Man-(1→3)-α-D-Man-(1→6)]-β-D-Man-(1→4)-β-D-GlcNAc-(1→4)-α-D-GlcNAc-diphosphodolichol + a dolichyl phosphate + H+ (EC 2.4.1.259; RXN-5467)
   enzyme: (mannosyl)6-(N-acetylglucosaminyl)2-diphosphodolichol:dolichyl β-D-mannosyl phosphate mannosyl transferase, encoded by ALG9 (YNL219C); evidence: experimental, PMID 11278778, 10660594, 8692962, 15987956. Note: ALG9 mutants accumulate (mannosyl)6-(N-acetylglucosaminyl)2-diphosphodolichol [PMID 10660594, 8692962].  The Alg9 gene product is involved in the addition of the seventh and ninth mannose to the lipid-linked oligosaccharide chain [PMID 15987956].
- α-D-Man-(1→2)-α-D-Man-(1→2)-α-D-Man-(1→3)-[α-D-Man-(1→6)]-β-D-Man-(1→4)-β-D-GlcNAc-(1→4)-α-D-GlcNAc-diphosphodolichol + a dolichyl β-D-mannosyl phosphate => α-D-Man-(1→2)-α-D-Man-(1→2)-α-D-Man-(1→3)-[α-D-Man-(1→3)-α-D-Man-(1→6)]-β-D-Man-(1→4)-β-D-GlcNAc-(1→4)-α-D-GlcNAc-diphosphodolichol + a dolichyl phosphate + H+ (EC 2.4.1.258; RXN-5466)
   enzyme: dolichyl-P-Man:Man5GlcNAc2-PP-dolichol α-1,3-mannosyltransferase, encoded by ALG3 (YBL082C); evidence: experimental, PMID 6369318, 2005096, 11308030. Note: ALG3 mutants accumulated (mannosyl)5-(N-acetylglucosaminyl)2-diphosphodolichol [PMID 6369318, 2005096]. Mannosyl transfer specifically to (mannosyl)5-(N-acetylglucosaminyl)2-diphosphodolichol by this enzyme was shown. This reaction was shown to be independent of divalent cations. After immunoprecipitation of the ALG3 protein, it was shown to exclusively catalyze the conversion of (mannosyl)5-(N-acetylglucosaminyl)2-diphosphodolichol to (mannosyl)6-(N-acetylglucosaminyl)2-diphosphodolichol [PMID 11308030].
- α-D-Man-(1→3)-[α-D-Man-(1→6)]-α-D-Man-(1→4)-β-D-GlcNAc-(1→4)-α-D-GlcNAc-diphosphodolichol + 2 GDP-α-D-mannose => α-D-Man-(1→2)-α-D-Man-(1→2)-α-D-Man-(1→3)-[α-D-Man-(1→6)]-β-D-Man-(1→4)-β-D-GlcNAc-(1→4)-α-D-GlcNAc-diphosphodolichol + 2 GDP + 2 H+ (EC 2.4.1.131; RXN-5464)
   enzyme: Kre Two Related, encoded by KTR5 (YNL029C), KTR2 (YKR061W)
   enzyme: mannosyltransferase, encoded by YUR1 (YJL139C), KTR7 (YIL085C)
   enzyme: DP-Man:Man3GlcNAc2-PP-dolichol α-1,2-mannosyltransferase, encoded by ALG11 (YNL048W); evidence: experimental, PMID 16878994. Note: It has been shown that the product of Alg11 is specific for its proposed substrates in the pathway [PMID 16878994].
- α-D-Man-(1→3)-β-D-Man-(1→4)-β-D-GlcNAc-(1→4)-α-D-GlcNAc-diphosphodolichol + GDP-α-D-mannose => α-D-Man-(1→3)-[α-D-Man-(1→6)]-α-D-Man-(1→4)-β-D-GlcNAc-(1→4)-α-D-GlcNAc-diphosphodolichol + H+ + GDP (EC 2.4.1.257; RXN-5463)
   enzyme: GDP-Man:Man2GlcNAc2-PP-dolichol α-1,6-mannosyltransferase, encoded by ALG2 (YGL065C); evidence: experimental, PMID 16878994
- β-D-Man-(1→4)-β-D-GlcNAc-(1→4)-α-D-GlcNAc-diphosphodolichol + GDP-α-D-mannose => α-D-Man-(1→3)-β-D-Man-(1→4)-β-D-GlcNAc-(1→4)-α-D-GlcNAc-diphosphodolichol + H+ + GDP (EC 2.4.1.132; RXN-5462)
   enzyme: GDP-Man:Man1GlcNAc2-PP-dolichol α-1,3-mannosyltransferase, encoded by ALG2 (YGL065C); evidence: experimental, PMID 16878994
- GDP-α-D-mannose + n {[alpha-D-Man-(1->2)-alpha-D-Man-(1->2)]-alpha-D-Man-(1->6)}60-(Man9GlcNAc2-[protein] => phosphorylated {[alpha-D-Man-(1->2)-alpha-D-Man-(1->2)]-alpha-D-Man-(1->6)}60-(Man9GlcNAc2-[protein] + n GMP + n H+ (EC 2.4.1; RXN-22693)
   enzyme: mannosylphosphate transferase, encoded by YJR061W; evidence: experimental, PMID 28101612
   enzyme: mannosylphosphate transferase, gene not recorded; evidence: experimental, PMID 9218445
- n GDP-α-D-mannose + phosphorylated {[alpha-D-Man-(1->2)-alpha-D-Man-(1->2)]-alpha-D-Man-(1->6)}60-(Man9GlcNAc2-[protein] => N-glycosylated mannoprotein (yeast) + n GDP + n H+ (EC 2.4.1; RXN-22691)
   enzyme: mannan side-chain α-1,3-mannosyltransferase, encoded by MNN1 (YER001W); evidence: experimental, PMID 199792
- n GDP-α-D-mannose + {[alpha-D-Man-(1->2)]-alpha-D-Man-(1->6)}60-(Man9GlcNAc2-[protein] => {[alpha-D-Man-(1->2)-alpha-D-Man-(1->2)]-alpha-D-Man-(1->6)}60-(Man9GlcNAc2-[protein] + n GDP + n H+ (EC 2.4.1; RXN-22690)
   enzyme: mannan side-chain α-1,2-mannosyltransferase II, encoded by MNN5 (YJL186W); evidence: experimental, PMID 9756928
- n GDP-α-D-mannose + [α-D-Man-(1→6)]60-(Man9GlcNAc2-[protein] => {[alpha-D-Man-(1->2)]-alpha-D-Man-(1->6)}60-(Man9GlcNAc2-[protein] + n GDP + n H+ (EC 2.4.1; RXN-22689)
   enzyme: mannan side-chain α-1,2-mannosyltransferase I, encoded by MNN2 (YBR015C); evidence: experimental, PMID 9756928
- 45 GDP-α-D-mannose + [α-D-Man-(1→6)]10-(Man9GlcNAc2-[protein] => [α-D-Man-(1→6)]60-(Man9GlcNAc2-[protein] + 45 GDP + 45 H+ (EC 2.4.1; RXN-22688)
   enzyme: mannan polymerase II, gene not recorded (protein CPX-1839); cofactors: Mn2+; evidence: experimental, PMID 9430634
- 10 GDP-α-D-mannose + Man9GlcNAc2-[protein]  (isomer 9A1,2,3,4B1,3) => [α-D-Man-(1→6)]10-(Man9GlcNAc2-[protein] + 10 GDP + 10 H+ (EC 2.4.1; RXN-22687)
   enzyme: mannan polymerase I, gene not recorded (protein CPX-1672); cofactors: Mn2+; evidence: experimental, PMID 19249370
- GDP-α-D-mannose + Man10GlcNAc2-[protein]  (isomer 10A1,2,3,4B1,3,4) => Man11GlcNAc2-[protein]  (isomer 11A1,2,3,4B1,3,4C3) + GDP + H+ (EC 2.4.1; RXN-22686)
   enzyme: Man10GlcNAc2-[protein] α-1,3-mannosyltransferase, encoded by MNN1 (YER001W); evidence: experimental, PMID 2185468
- GDP-α-D-mannose + Man8(GlcNAc)2-[protein] (isomer 8A1,2,3B1,3) => Man9GlcNAc2-[protein]  (isomer 9A1,2,3,4B1,3) + GDP + H+ (EC 2.4.1.232; 2.4.1.232-RXN)
   enzyme: initiation-specific α-1,6-mannosyltransferase, encoded by OCH1 (YGL038C); cofactors: Mn2+; evidence: experimental, PMID 1628616, 17042779
- a 1-phosphatidyl-1D-myo-inositol + UDP-N-acetyl-α-D-glucosamine => a 6-(N-acetyl-α-D-glucosaminyl)-1-phosphatidyl-1D-myo-inositol + UDP + H+ (EC 2.4.1.198; 2.4.1.198-RXN)
   enzyme: GlycosylPhosphatidylInositol anchor biosynthesis, gene not recorded (protein CPX-1274)
   enzyme: SuPpressor of Ty, gene not recorded (protein CPX-1274)
   enzyme: GlycosylPhosphatidylInositol anchoring biosynthesis, gene not recorded (protein CPX-1274)
   enzyme: Glycosyl PhosphatidylInositol anchor biosynthesis, gene not recorded (protein CPX-1274)
- N-acetyl-β-D-glucosaminyl-(1→4)-N-acetyl-α-D-glucosaminyl-diphosphodolichol + GDP-α-D-mannose => β-D-Man-(1→4)-β-D-GlcNAc-(1→4)-α-D-GlcNAc-diphosphodolichol + H+ + GDP (EC 2.4.1.142; 2.4.1.142-RXN)
   enzyme: chitobiosyldiphosphodolichol β-mannosyltransferase, encoded by ALG1 (YBR110W); activated by Mg2+; inhibited by GMP, GDP; Km β-D-Man-(1→4)-β-D-GlcNAc-(1→4)-α-D-GlcNAc-diphosphodolichol 17 µM, GDP-α-D-mannose 7 µM; evidence: experimental, PMID 6215245, 6368538. Note: The enzyme was partially purified from a solubilized membrane fraction [PMID 6215245]. Production of mannosyl-(N-acetylglucosaminyl)2-diphosphodolichol was shown in an E. coli expression system [PMID 6368538].
- UDP-α-D-glucose + a 1,3-β-D-glucan => a 1,3-β-D-glucan + UDP (EC 2.4.1.34; 13-BETA-GLUCAN-SYNTHASE-RXN)
   enzyme: 1,3-beta-D-glucan synthase, gene not recorded (protein CPX-1812)
   enzyme: 1,3-β-D-glucan synthase, gene not recorded (protein CPX-3028)
- GDP-α-D-mannose + an α-D-Man-(1→3)-α-D-Man-(1→2)-α-D-Man-(1→2)-α-D-Man-3-O-(Ser/Thr)-[protein] => an α-D-Man-(1→3)-α-D-Man-(1→3)-α-D-Man-(1→2)-α-D-Man-(1→2)-α-D-Man-3-O-(Ser/Thr)-[protein] + GDP + H+ (EC 2.4.1; RXN-19017)
   enzyme: α-D-Man-(1→3)-α-D-Man-(1→2)-α-D-Man-(1→2)-α-D-Man-[protein] α-1,3-mannosyltransferase, encoded by MNT3 (YIL014W), MNT2 (YGL257C); evidence: experimental, PMID 10521541
- GDP-α-D-mannose + an α-D-Man-(1→2)-α-D-Man-(1→2)-α-D-Man-3-O-(Ser/Thr)-[protein] => an α-D-Man-(1→3)-α-D-Man-(1→2)-α-D-Man-(1→2)-α-D-Man-3-O-(Ser/Thr)-[protein] + GDP + H+ (EC 2.4.1; RXN-19016)
   enzyme: α-D-Man-(1→2)-α-D-Man-(1→2)-α-D-Man-[protein] α-1,3-mannosyltransferase, encoded by MNT3 (YIL014W); evidence: experimental, PMID 10521541
   enzyme: α-D-Man-(1→2)-α-D-Man-(1→2)-α-D-Man-[protein] α-1,3-mannosyltransferase, encoded by MNN1 (YER001W); evidence: experimental, PMID 4578088, 10521541
- GDP-α-D-mannose + an α-D-Man-(1→2)-α-D-Man-3-O-(Ser/Thr)-[protein] => an α-D-Man-(1→2)-α-D-Man-(1→2)-α-D-Man-3-O-(Ser/Thr)-[protein] + GDP + H+ (EC 2.4.1; RXN-19015)
   enzyme: α-D-mannosyl-(1,2)-α-D-mannosyl-[protein] α-1,2 mannosyltransferase, encoded by KRE2 (YDR483W); evidence: experimental, PMID 9182588, 1550992
- GDP-α-D-mannose + Man9GlcNAc2-[protein]  (isomer 9A1,2,3,4B1,3) => a [protein]-L-asparagine-[(mannosyl)10(N-acetylglucosaminyl)2] (isomer 8A1,2,3,4B1,2,4) + GDP + H+ (EC 2.4.1.232; RXN-18915)
   enzyme: initiation-specific α-1,6-mannosyltransferase, encoded by OCH1 (YGL038C); cofactors: Mn2+; evidence: experimental, PMID 17042779
- ω-saturated C55 dolichol phosphate + GDP-α-D-mannose <=> β-D-mannosyl-(C55 ω-saturated dolichyl phosphate) + GDP (EC 2.4.1.83; RXN-16602)
   enzyme: dolichyl-phosphate beta-D-mannosyltransferase, encoded by DPM1 (YPR183W)
